Glyburide
Homo sapiens, Comparative Toxicogenomics Database, MeSH D005905

Glyburide results in decreased activity of protein:
- AKR1C1, AKR1C2, AKR1C3 (PMID 26362498)
- ABCB11 (PMID 15618715)
- ABCC1 (PMID 15652236)
- CFTR (PMID 14502435)
- KCNH2 (PMID 24052561)
- KCNJ8 (PMID 20050851)

Glyburide results in increased expression of mRNA:
- CAPN2, CASP3, TP53 (PMID 33652124)
- INS (PMID 15642492)
- TMPRSS2 (PMID 32808185)

Glyburide results in increased secretion of protein:
- INS (PMID 10430617)
- LYZ (PMID 15194485)

Glyburide results in decreased expression of mRNA:
- ACE2 (PMID 32808185)

Glyburide binds to protein:
- ALB (PMID 20974553)

Glyburide results in increased activity of protein:
- CASP3 (PMID 33652124)

Glyburide results in decreased expression of protein:
- INS (PMID 15642492)

Glyburide results in decreased secretion of protein:
- LYZ (PMID 15234967)

Interactions in context:
- Glyburide inhibits the reaction [ABCB11 protein results in increased transport of Taurocholic Acid] (PMID 24014644, 31348918)
- [Glyburide results in decreased activity of ABCB11 protein] which results in decreased export of Taurodeoxycholic Acid (PMID 20147439)
- 3-(6-isobutyl-9-methoxy-1,4-dioxo-1,2,3,4,6,7,12,12a-octahydropyrazino(1',2'-1,6)pyrido(3,4-b)indol-3-yl)propionic acid tert-butyl ester inhibits the reaction [ABCG2 protein results in increased export of Glyburide] (PMID 26850786)
- 3-(6-isobutyl-9-methoxy-1,4-dioxo-1,2,3,4,6,7,12,12a-octahydropyrazino(1',2'-1,6)pyrido(3,4-b)indol-3-yl)propionic acid tert-butyl ester promotes the reaction [ABCG2 protein polymorphism results in decreased export of Glyburide] (PMID 26850786)
- ABCG2 protein polymorphism results in decreased export of Glyburide (PMID 26850786)
- ABCG2 protein results in increased export of Glyburide (PMID 26850786)
- Genistein inhibits the reaction [ABCG2 protein results in increased export of Glyburide] (PMID 26850786)
- Genistein promotes the reaction [ABCG2 protein polymorphism results in decreased export of Glyburide] (PMID 26850786)
- Glyburide inhibits the reaction [Tetrachlorodibenzodioxin binds to AHR protein] (PMID 10799337)
- Glyburide promotes the reaction [1,2-linoleoylphosphatidylcholine results in increased secretion of APOA1 protein] (PMID 19717637)
- Glyburide promotes the reaction [Clofibrate results in increased secretion of APOA1 protein] (PMID 19717637)
- Glyburide binds to and results in decreased activity of CFTR protein (PMID 15857825)
- Glyburide inhibits the reaction [1-Octanol results in increased activity of CFTR protein] (PMID 14967738)
- Glyburide inhibits the reaction [[[Colforsin co-treated with Genistein] results in increased activity of CFTR protein] which results in increased transport of Iodides] (PMID 18230692)
- Glyburide inhibits the reaction [Colforsin results in increased activity of CFTR protein] (PMID 14967738, 19061877)
- Glyburide inhibits the reaction [Methylcholanthrene results in increased expression of CYP1A1 mRNA] (PMID 10799337)
- Glyburide inhibits the reaction [Tetrachlorodibenzodioxin results in increased expression of CYP1A1 mRNA] (PMID 10799337)
- Glyburide inhibits the reaction [[Air Pollutants results in increased abundance of Particulate Matter] which results in increased secretion of IL1B protein] (PMID 38698414)
- [Glyburide co-treated with Glucose] results in increased expression of INS protein (PMID 11305519)
- Glyburide inhibits the reaction [Glucose results in decreased secretion of INS protein] (PMID 15642492)
- IRS1 protein polymorphism inhibits the reaction [Glyburide results in increased secretion of INS protein] (PMID 10430617)
- Glyburide inhibits the reaction [KCNK18 protein results in increased transport of Potassium] (PMID 12754259)
- Glyburide inhibits the reaction [SLCO1B1 protein results in increased uptake of Atorvastatin] (PMID 23121773)
- Glyburide inhibits the reaction [SLCO1B3 protein results in increased uptake of Atorvastatin] (PMID 23121773)
- Glyburide inhibits the reaction [SLCO2B1 protein results in increased uptake of Atorvastatin] (PMID 23121773)

Effects on cell and tissue processes:
- 1,2-bis(2-aminophenoxy)ethane N,N,N',N'-tetraacetic acid acetoxymethyl ester inhibits the reaction [Glyburide results in increased apoptotic process], in Hep G2 Cells (PMID 10441486)
- 4-bromotetramisole inhibits the reaction [Glyburide results in increased apoptotic process], in Hep G2 Cells (PMID 10441486)
- Glyburide inhibits the reaction [Diazoxide results in decreased apoptotic process], in Keratinocytes, Cell Line (PMID 17301957)
- Glyburide inhibits the reaction [Pinacidil results in decreased apoptotic process], in Keratinocytes, Cell Line (PMID 17301957)
- Glyburide results in increased apoptotic process, in Insulin-Secreting Cells, Cells, Cultured (PMID 15483097)
- Glyburide results in increased apoptotic process, in Hep G2 Cells (PMID 10441486)
- [Glyburide results in increased regulation of monoatomic ion transmembrane transporter activity] which results in increased apoptotic process, in Insulin-Secreting Cells, Cells, Cultured (PMID 15483097)
- Levamisole inhibits the reaction [Glyburide results in increased apoptotic process], in Hep G2 Cells (PMID 10441486)
- Glyburide results in decreased calcium-dependent cysteine-type endopeptidase activity, in Pancreas, Cell Line, Tumor, Intracellular Space (PMID 33652124)
- 4-bromotetramisole inhibits the reaction [Glyburide results in increased calcium-mediated signaling], in Hep G2 Cells (PMID 10441486)
- 8-(N,N-diethylamino)octyl-3,4,5-trimethoxybenzoate inhibits the reaction [Glyburide results in increased calcium-mediated signaling], in Hep G2 Cells (PMID 10441486)
- Dantrolene inhibits the reaction [Glyburide results in increased calcium-mediated signaling], in Hep G2 Cells (PMID 10441486)
- Glyburide results in increased calcium-mediated signaling, in Hep G2 Cells (PMID 10441486)
- Levamisole inhibits the reaction [Glyburide results in increased calcium-mediated signaling], in Hep G2 Cells (PMID 10441486)
- Glyburide results in increased cardiac muscle cell contraction, in Induced Pluripotent Stem Cells, Myocytes, Cardiac (PMID 25538221)
- Glyburide inhibits the reaction [Lipopolysaccharides results in increased cell death], in Human Umbilical Vein Endothelial Cells (PMID 21565835)
- Glyburide affects cellular calcium ion homeostasis, in Pancreas, Cell Line, Tumor, Intracellular Space (PMID 33652124)
- Glyburide results in decreased cellular metabolic process, in Pancreas, Cell Line, Tumor (PMID 33652124)
- Glyburide inhibits the reaction [Lipopolysaccharides affects monoatomic cation channel activity], in Human Umbilical Vein Endothelial Cells (PMID 21565835)
- Glyburide affects organic anion transport, in Caco-2 Cells (PMID 28552774)
- [Glyburide affects organic anion transport] which results in decreased uptake of perfluorooctanoic acid, in Caco-2 Cells (PMID 28552774)
- Glyburide results in increased regulation of blood pressure, in Muscle, Skeletal, Blood Vessels (PMID 15345750)
- Glyburide affects regulation of cardiac muscle cell contraction, in Pluripotent Stem Cells, Myocytes, Cardiac (PMID 25237062)
- Glyburide affects the reaction [Diazoxide affects regulation of mitochondrial membrane potential], in Keratinocytes, Cell Line (PMID 17301957)
- Glyburide affects the reaction [Pinacidil affects regulation of mitochondrial membrane potential], in Keratinocytes, Cell Line (PMID 17301957)
- Glyburide results in increased regulation of monoatomic ion transmembrane transporter activity, in Insulin-Secreting Cells, Cells, Cultured (PMID 15483097)
- Glyburide results in decreased response to oxidative stress, in Blood (PMID 11837468)
- Glyburide affects the reaction [Eugenol inhibits the reaction [Serotonin results in increased vasoconstriction]], in Umbilical Arteries (PMID 35318036)
- Glyburide affects the reaction [Farnesol analog inhibits the reaction [Serotonin results in increased vasoconstriction]], in Umbilical Veins (PMID 37816450)
- Glyburide affects vasoconstriction, in Muscle, Skeletal, Blood Vessels (PMID 15345750)
- Glyburide inhibits the reaction [Amiodarone inhibits the reaction [Phenylephrine results in increased vasoconstriction]], in Hand, Veins (PMID 9757154)
- Glyburide inhibits the reaction [U 44069 results in increased vasoconstriction], in Placenta, Arteries (PMID 16026833)
- Glyburide inhibits the reaction [Diazoxide results in increased vasodilation], in Cardiovascular System (PMID 8877293)
- Glyburide inhibits the reaction [Dipyridamole results in increased vasodilation], in Forearm, Blood Vessels (PMID 15001965)
- Glyburide inhibits the reaction [Glucose results in increased vasodilation], in Kidney (PMID 11305519)
- Glyburide inhibits the reaction [Nicorandil results in increased vasodilation], in Forearm, Blood Vessels (PMID 15772515)
- Glyburide results in decreased xenobiotic transmembrane transport, in HEK293 Cells, Cell-Free System (PMID 15897250)
- [Glyburide results in decreased xenobiotic transmembrane transport] which results in decreased export of Fluorodeoxyuridylate, in HEK293 Cells, Cell-Free System (PMID 15897250)
